ARC35 (SGD:S000005318)
GO-CAM causal activity model. Organism: Saccharomyces cerevisiae S288C.

Annotated activities:
- ARC35 has calmodulin binding; input CMD1 [physical interaction: PMID 10749918]
- ARC35 acts in microtubule cytoskeleton organization [mutant phenotype: PMID 14554195]
- ARC35 acts in protein localization to cell cortex (input CMD1) [mutant phenotype: PMID 10749918]
- ARC35 acts in actin cytoskeleton organization [mutant phenotype: PMID 14554195]
- ARC35 acts in receptor-mediated endocytosis [mutant phenotype: PMID 7929582]
- ARC35 acts in actin cortical patch organization [mutant phenotype: PMID 10377407]
- ARC35 has protein complex scaffold activity; input Arp2/3 protein complex [mutant phenotype: PMID 10377407]
Other statements:
- ARC35 (located in cytosol) [direct assay: PMID 14554195]
- ARC35 (part of Arp2/3 protein complex) [direct assay: PMID 10377407]
- ARC35 (part of Arp2/3 protein complex) [direct assay: PMID 9210376]